# AdcR regulon

Organism: Lactococcus lactis subsp. cremoris SK11
Source: RegPrecise 3
Regulator type: Transcription factor
Regulation mode: repressor
Size: 4 genes in 1 operons
Method: comparative genomics reconstruction; positions are relative to the first gene's start codon

Regulated operons:
- adcR-adcA-adcC-adcB. Site: AATTAACCAGTAAACT at -37 (score 5.9). Genes: adcR (LACR_2420): Zinc homeostasis trancsriptional regulator AdcR, MarR family; adcA (LACR_2419): Zinc ABC transporter, substrate-binding protein; adcC (LACR_2418): Zinc ABC transporter, ATP-binding protein; adcB (LACR_2417): Zinc ABC transporter, permease protein.

Biological process: Zinc homeostasis
Effector: Zinc ion, (Zn2+)
Regulator family: MarR
Regulator locus tag: LACR_2420
Regulog: AdcR - Streptococcaceae
